Target: LENG8
Organism: Homo sapiens
Identifier: Q96PV6
Protein name: Leukocyte receptor cluster member 8

Regulation collected from pathway and interaction resources:
AR (Androgen receptor) regulates transcription of LENG8 [HTRIdb; PMID 20610535]
Binding partners, no direction known: ATN1 [HPRD, HuRI, SPIKE; PMID 16713569]; MAPK1IP1L [HuRI, IntAct, SPIKE; PMID 19060904, 32296183]; NCBP3 [HINT, HuRI, IntAct; PMID 26382858, 32960270, 32296183]; PYGO1 [SPIKE; PMID 20936779]; RHOXF2 [HPRD, SPIKE; PMID 16189514]; SMN1 [HPRD, SPIKE; PMID 16189514, 16713569]; SNRPA [HINT, HuRI, IntAct; PMID 35271311, 25416956, 32296183]

Intercellular roles and location: intracellular, transmembrane